Ortholog: SAGA-associated factor 73
KEGG ortholog K11365
Symbol: SGF73

Functional classification:
- KEGG Orthology (KO) > Brite Hierarchies > Protein families: genetic information processing > Transcription machinery
- KEGG Orthology (KO) > Brite Hierarchies > Protein families: genetic information processing > Chromosome and associated proteins
- Transcription machinery > Eukaryotic type > RNA polymerase II system > Coactivators > SAGA/TFTC/STAGA complex
- Chromosome and associated proteins > Eukaryotic type > Histone modification proteins > HAT complexes > SAGA complex
- Chromosome and associated proteins > Eukaryotic type > Histone modification proteins > HAT complexes > SLIK complex

Genes in model organisms:
- Saccharomyces cerevisiae (budding yeast): SGF73
- Schizosaccharomyces pombe (fission yeast): sgf73

References:
- Lee KK et al. Yeast Sgf73/Ataxin-7 serves to anchor the deubiquitination module into both SAGA and Slik(SALSA) HAT complexes. Epigenetics Chromatin 2:2 (2009) PMID:19226466
